Glycine biosynthesis in Salinispora tropica (strain ATCC BAA-916 / DSM 44818 / JCM 13857 / NBRC 105044 / CNB-440)

Class: Amino-acid biosynthesis

Sub-pathway: glycine from L-serine
Step 1 of 1: Serine hydroxymethyltransferase, gene glyA (Strop_2093), UniProt A4X6P4, EC 2.1.2.1
  (6R)-5,10-methylene-5,6,7,8-tetrahydrofolate + glycine + H2O = (6S)-5,6,7,8-tetrahydrofolate + L-serine [RHEA:15481]
  Cofactors: pyridoxal 5'-phosphate
  Location: Cytoplasm
  Function: Catalyzes the reversible interconversion of serine and glycine with tetrahydrofolate (THF) serving as the one-carbon carrier. This reaction serves as the major source of one-carbon groups required for the biosynthesis of purines, thymidylate, methionine, and other important biomolecules. Also exhibits THF-independent aldolase activity toward beta-hydroxyamino acids, producing glycine and aldehydes, via a retro-aldol mechanism.
  Evidence for the pathway: by sequence model
